General secretory pathway (Sec-SRP) complex (TC 3.A.5.1.1) (SEED subsystem)

Functional roles, each with the reactions it catalyses.

Ribonuclease P protein component (EC 3.1.26.5)
  (nothing) <=> RNA transcription (rxn13784)

Class: Protein Metabolism > Secretion